Schematic model of cell death mechanism in CACF-induced responses in melanoma A375 cells
Induction of apoptosis in melanoma A375 cells by a chloroform fraction of Centratherum anthelminticum (L.) seeds involves NF-kappaB, p53 and Bcl-2-controlled mitochondrial signaling pathways. Chung Yeng Looi, et al. BMC Complement Altern Med. 2013;13:166-166. PMC3718627, F10

Schematic model of cell death mechanism in CACF-induced responses in melanoma A375 cells. CACF induces intracellular ROS production due to elevated oxidative stress. This initiates various intracellular changes including increased membrane permeability and reduced MMP which subsequently causes cytochrome c release from the mitochondria. Cytoplasmic cytochrome c activates caspase pathway molecules, including caspase-9 and caspase-3/7. Activation of caspase molecules subsequently leads to nuclear fragmentation. CACF treatment also triggers p53 expression that may initiate apoptosis activity through reduction of anti-apoptotic Bcl-2 level. On the other hand, CACF prevented NF-κB nuclear translocation, which could induce Bcl-2 transactivation and maintain cell survival in A375 melanoma cells.

Automatic matches of the figure's words to Homo sapiens gene names (unchecked): MMP11, CASP10, CASP9, CASP3, CASP6, CASP7, CASP8, TP53, CASP5, MMP12, MMP13, MMP1, CASP4, MMP10, NFKB1, CASP2, MMP8, MMP24, MMP21, MMP23B, CASP14, MMP9, CASP1, MMP3, CASP12, MMP2, MMP20, MMP28, MMP19, MMP7, MMP14, BCL2, MMP16, MMP25, MMP17, MMP15, MMP27
